Curated chemical-gene interactions, Comparative Toxicogenomics Database
Organism: Mus musculus

The compound affects the localization of protein:
- Bach1 (PMID 14504288)

The compound results in decreased activity of protein:
- Xpo1 (PMID 26354774)

Interactions in context:
- the compound inhibits the reaction [Tetrachlorodibenzodioxin results in increased degradation of AHR protein] (PMID 10497241)
- the compound inhibits the reaction [Cadmium Chloride affects the localization of BACH1 protein] (PMID 14504288)
- the compound inhibits the reaction [Cadmium results in decreased activity of BACH1 protein] (PMID 14504288)
- the compound inhibits the reaction [[Lipopolysaccharides co-treated with aluminum sulfate] results in increased activity of CASP1 protein] (PMID 23430110)
- the compound results in decreased localization of and results in increased phosphorylation of FGF1 protein (PMID 15574884)
- the compound inhibits the reaction [sodium arsenite affects the localization of ID3 protein] (PMID 23523789)
- the compound inhibits the reaction [[Lipopolysaccharides co-treated with aluminum sulfate] results in increased expression of IL1B protein] (PMID 23430110)
- the compound inhibits the reaction [sodium arsenite affects the localization of NR4A2 protein] (PMID 23283970)
- the compound inhibits the reaction [Lipopolysaccharides results in increased localization of PML protein] (PMID 23430110)
- the compound inhibits the reaction [arsenite inhibits the reaction [TGFB2 protein affects the localization of SMAD2 protein]] (PMID 26354774)
- the compound inhibits the reaction [arsenite inhibits the reaction [XPO4 protein results in increased export of SMAD2 protein]] (PMID 26354774)
- the compound inhibits the reaction [monomethylarsonous acid inhibits the reaction [TGFB2 protein affects the localization of SMAD2 protein]] (PMID 26354774)
- the compound inhibits the reaction [monomethylarsonous acid inhibits the reaction [XPO4 protein results in increased export of SMAD2 protein]] (PMID 26354774)
- the compound inhibits the reaction [arsenite inhibits the reaction [TGFB2 protein affects the localization of SMAD3 protein]] (PMID 26354774)
- the compound inhibits the reaction [arsenite inhibits the reaction [XPO4 protein results in increased export of SMAD3 protein]] (PMID 26354774)
- the compound inhibits the reaction [monomethylarsonous acid inhibits the reaction [TGFB2 protein affects the localization of SMAD3 protein]] (PMID 26354774)
- the compound inhibits the reaction [monomethylarsonous acid inhibits the reaction [XPO4 protein results in increased export of SMAD3 protein]] (PMID 26354774)
- [the compound results in decreased activity of XPO1 protein] which results in decreased export of SMAD4 protein (PMID 26354774)
- the compound inhibits the reaction [Warfarin affects the localization of SOX9 protein] (PMID 34520801)

Effects on cell and tissue processes:
- the compound inhibits the reaction [sodium arsenite affects positive regulation of protein export from nucleus], in Mesencephalon, Neurons, Cell Line (PMID 23283970)
- the compound inhibits the reaction [arsenite inhibits the reaction [TGFB2 protein affects regulation of SMAD protein signal transduction]], in Pericardium, Cells (PMID 26354774)
- the compound inhibits the reaction [monomethylarsonous acid inhibits the reaction [TGFB2 protein affects regulation of SMAD protein signal transduction]], in Pericardium, Cells (PMID 26354774)

Compound: leptomycin B (MeSH C038753)
